A compound

Properties
* Formula: C10H8ClN3O
* Exact mass: 221.0356
* Mol weight: 221.64

Classification
* Pesticides > Pesticides > Herbicides > Others

This compound is Chloridazon.
KEGG compound C18570

Cross-references
* CAS: 1698-60-8
* PubChem: 124489244
* ChEBI: 81838
